PhrR regulon
Azotobacter vinelandii AvOP, RegPrecise 3

Biological process: Light-dependent DNA repair
Effector: Blue light; Adenosylcobalamin
Regulator family: MerR
Regulator locus tag: Avin_41410
Regulog: PhrR - Pseudomonadaceae
Regulator type: Transcription factor
Regulation mode: repressor
Size: 7 genes in 2 operons
Method: comparative genomics reconstruction; positions are relative to the first gene's start codon

Regulated operons:
Operon COG3272-phrR-phr
  Sites: TGTACAAACTGTTGATCATGTACA at -94 (score 5.7); TATACAAATCATGAAAGCTGTACA at -43 (score 5)
  COG3272 (Avin_41400): COG1683: Uncharacterized conserved protein / COG3272: Hypothetical protein YbgA
  phrR (Avin_41410): Transcriptional regulator, MerR family, associated with photolyase
  phr (Avin_41430): Deoxyribodipyrimidine photolyase (EC 4.1.99.3)
Operon folM-folB-PF06844-PF08888
  Site: TGTACAAAGCGGGACACTGCTATA at -78 (score 4.4)
  folM (Avin_10270): FolM Alternative dihydrofolate reductase 1
  folB (Avin_10260): Dihydroneopterin triphosphate epimerase
  PF06844 (Avin_10250): protein of unknown function DUF1244
  PF08888 (Avin_10240): HopJ type III effector protein
